Chronic obstructive pulmonary disease alters the genetic landscape and tumor immune microenvironment in lung cancer patients
Chronic obstructive pulmonary disease alters the genetic landscape and tumor immune microenvironment in lung cancer patients. Qiurui Zhang, et al. Front Oncol. 2023;13:1169874. PMC10301745, F3

Analysis of PI3K-Akt signaling pathway in lung cancer patients. (A) Mutation frequencies of SNV and CNV enrich in PI3K-Akt signaling pathway in G1 group; (B) Mutation frequencies of SNV and CNV enrich in PI3K-Akt signaling pathway in G2 group; (C) Comparison of variant allele frequency in PI3K-Akt signaling pathway between G1 and G2 group; G1: lung cancer patients with COPD; G2: lung cancer patients without COPD. COPD, chronic obstructive pulmonary disease.
